Reactions of EC class 2.6.3 outside named pathways (BKMS-react)

- oximinotransferase (EC 2.6.3.1): pyruvate oxime + acetone = pyruvate + acetone oxime
   note: natural substrates
   ids: KEGG R03796; MetaCyc OXIMINOTRANSFERASE-RXN; BRENDA BR47711
- oximinotransferase (EC 2.6.3.1): D-glucose oxime + pyruvate = pyruvic oxime + D-glucose
   note: natural substrates
   ids: BRENDA BS356913